Organism: Homo sapiens

Regulation collected from pathway and interaction resources:
WNK4 (Serine/threonine-protein kinase WNK4) activates [this gene product] [HINT, HPRD, PhosphoPoint, REACH, SIGNOR, Sparser, iPTMnet; PMID 14563843, 15930150, 16990453, 24097229, 27942049]
WNK1 (Serine/threonine-protein kinase WNK1) activates [this gene product] [HPRD, KEGG, Kinexus, PhosphoNetworks, PhosphoPoint, PhosphoSite, SIGNOR, iPTMnet, phosphoELM; PMID 16083423, 18088087, 17190791, 18270262]
AATK (Serine/threonine-protein kinase LMTK1) inhibits [this gene product] [SignaLink3; PMID 14563843, 17267545, 23331499]
WNK2 (Serine/threonine-protein kinase WNK2) acts on [this gene product] [PhosphoSite, iPTMnet; PMID 16083423, 21733846, 29092909]
PRKCQ (Protein kinase C theta type) activates [this gene product] [HPRD, HPRD-phos, Kinexus, NetPath, PhosphoNetworks, PhosphoPoint, PhosphoSite, SIGNOR, SPIKE, Wang, iPTMnet, phosphoELM; PMID 10980603, 14988727]
[this gene product] ([this gene product]) acts on [this gene product] [HINT, iPTMnet; PMID 10980603, 34726826]
MAPK14 (Mitogen-activated protein kinase 14) acts on [this gene product] [HPRD, PhosphoPoint; PMID 10980603]
STRADA (STE20-related kinase adapter protein alpha) acts on [this gene product] [Kinexus; PMID 16382158]
Signalling regulators without a cited paper, each activates [this gene product]: CD28, CD80, CD86, TNF [Wang]; SEZ6L2, TAOK2 [KEGG]
AR (Androgen receptor) induces transcription of [this gene product] [DoRothEA-A, HTRIdb, IntAct, PAZAR, ReMap, DoRothEA confidence A; PMID 20610535]
FOXP3 (Forkhead box protein P3) regulates transcription of [this gene product] [HTRIdb; PMID 20554955]
NFKB1 complex induces transcription of [this gene product] [ExTRI, TRRUST; PMID 18787102]
NFKB1 (Nuclear factor NF-kappa-B p105 subunit) induces transcription of [this gene product] [TRRUST, DoRothEA confidence D; PMID 18787102]
NFKB1+NFKB2 complex induces transcription of [this gene product] [ExTRI, TRRUST; PMID 18787102]
NFKB1+REL complex induces transcription of [this gene product] [ExTRI, TRRUST; PMID 18787102]
NFKB1+RELA complex induces transcription of [this gene product] [ExTRI, TRRUST; PMID 18787102]
NFKB1+RELB complex induces transcription of [this gene product] [ExTRI, TRRUST; PMID 18787102]
NFKB2 complex induces transcription of [this gene product] [ExTRI, TRRUST; PMID 18787102]
NFKB2+REL complex induces transcription of [this gene product] [ExTRI, TRRUST; PMID 18787102]
NFKB2+RELA complex induces transcription of [this gene product] [ExTRI, TRRUST; PMID 18787102]
NFKB2+RELB complex induces transcription of [this gene product] [ExTRI, TRRUST; PMID 18787102]
REL complex induces transcription of [this gene product] [ExTRI, TRRUST; PMID 18787102]
RELA complex induces transcription of [this gene product] [ExTRI, TRRUST; PMID 18787102]
RELA (Transcription factor p65) induces transcription of [this gene product] [TRRUST, DoRothEA confidence D; PMID 18787102]
RELA+RELB complex induces transcription of [this gene product] [ExTRI, TRRUST; PMID 18787102]
RELB complex induces transcription of [this gene product] [ExTRI, TRRUST; PMID 18787102]
REL+RELA complex induces transcription of [this gene product] [ExTRI, TRRUST; PMID 18787102]
REL+RELB complex induces transcription of [this gene product] [ExTRI, TRRUST; PMID 18787102]
Phosphorylation at Thr231 by WNK1 [PhosphoNetworks, PhosphoSite, SIGNOR, phosphoELM; PMID 16083423, 17190791]; WNK4 [REACH, SIGNOR; PMID 16990453, 24097229]
Phosphorylation at Ser309 by PRKCQ [HPRD, KEA, PhosphoNetworks, PhosphoSite, SIGNOR, phosphoELM; PMID 10980603, 14988727]
Phosphorylation at Ser323 by PRKCQ [HPRD, KEA, PhosphoNetworks, PhosphoSite, SIGNOR, phosphoELM; PMID 10980603, 14988727]
Phosphorylation at Thr354 by WNK2 [PhosphoSite]
Phosphorylation at Ser371 by WNK1 [HPRD, PhosphoSite, SIGNOR, phosphoELM; PMID 16083423, 17190791, 18270262]; WNK4 [SIGNOR, Sparser; PMID 16990453, 24097229]; WNK2 [PhosphoSite]

Intercellular roles and location: intracellular, receptor
NetPath pathways: T Cell Receptor (TCR)
SignaLink pathways: Receptor tyrosine kinase

Target: STK39
Identifier: Q9UEW8
Protein name: STE20/SPS1-related proline-alanine-rich protein kinase